A KEGG ortholog group

Reactions catalysed
- Resorcinol + Oxygen + NADPH + H+ <=> Benzene-1,2,4-triol + NADP+ + H2O (R05249)

Pathways
- Benzoate degradation (map00362)
- Microbial metabolism in diverse environments (map01120)

Functional classification
- Enzymes > 1. Oxidoreductases > 1.14  Acting on paired donors, with incorporation or reduction of molecular oxygen > 1.14.13  With NADH or NADPH as one donor, and incorporation of one atom of oxygen into the other donor > 1.14.13.219  this ortholog

The ortholog described above: resorcinol 4-hydroxylase (NADPH)
KEGG ortholog K20943
EC: 1.14.13.219

Cross-references
- COG: COG0654

References
- Huang Y et al. Genetic characterization of the resorcinol catabolic pathway in Corynebacterium glutamicum. Appl Environ Microbiol 72:7238-45 (2006) doi:10.1128/AEM.01494-06
